Pathway figure: Cdc48-dependent MAD and mitochondrial quality control mechanisms
Paper: Mitochondrial Surveillance by Cdc48/p97: MAD vs. Membrane Fusion. Mafalda Escobar-Henriques, et al. Int J Mol Sci. 2020 Sep;21(18):6841. PMC7555132, Figure 3
Automatic matches of the figure's words to Homo sapiens gene names (unchecked): UBR1, NDE1, HUWE1, PINK1, MFN2

Caption: Cdc48-dependent MAD and mitochondrial quality control mechanisms. (A) Ubx2-dependent MAD. The Cdc48-cofactor Ubx2 partially localizes to the OMM where it facilitates the degradation of ubiquitylated mitochondrial proteins bound to the TOM channel, dependent on the Cdc48-Ufd1-Npl4 complex. Further, Ubx2 recognizes mitochondrial substrates that are ubiquitylated by the quality control E3 ligases Ubr1 and San1. (B) Doa1-dependent MAD. The Cdc48-Ufd1-Npl4 complex, together with the cofactor Doa1/Ufd3, assists proteasomal degradation of OMM proteins ubiquitylated by E3 ligase Rsp5. Additionally, Rsp5 can ubiquitylate the ERMES components Mdm12 and Mdm34. (C) ERAD-assisted degradation. The AAA-ATPase Msp1 facilitates the retro-translocation to the ER of TA-proteins mistargeted to the OMM. After ubiquitylation by the ER-bound E3 ligase Doa10, Cdc48-Ufd1-Npl4 engages the canonical ERAD pathway. (D) Vms1-dependent MAD. Oxidative stress, such as reactive oxygen species (ROS), enables translocation to mitochondria of the Cdc48 cofactor Vms1, where it recruits Cdc48 and Npl4 to assist proteasomal degradation of ubiquitylated mitochondrial substrates. Additionally, Vms1 recognizes stalled ribosomes associated to TOM channels and facilitates release of aberrant nascent peptides, by mitoRQC. (E) Cdc48/p97 in apoptosis. Accumulation of the cytosol-exposed topomer of Nde1 leads to induction of mitophagy. Cdc48 recognizes ubiquitylated forms of this topomer, dependent on Doa1, and facilitates its degradation, thereby preventing apoptosis (left). p97 and its cofactor UBXD1 facilitate proteasomal turnover of the antiapoptotic protein Mcl1, ubiquitylated by the E3 ligases HUWE1, SCFFBW7 or MARCH5, thereby inducing apoptosis (right). (F) p97 in mitophagy. Upon mitochondrial depolarization, PINK1 accumulates at the OMM, where it phosphorylates Parkin, leading to its activation. Parkin-mediated ubiquitylation and p97-mediated degradation of Mfn2 induces mitophagy, e.g., via reduction of ER-mitochondria contacts (left). Alternatively, phosphorylated Mfn2 serves as an adaptor for Parkin, enabling mitophagic signalling (right). MitoRQC, mitochondrial ribosomal quality control; ERMES, ER-mitochondria encounter structure; TOM, translocase of the outer mitochondrial membrane complex.
